phycobilisome core component
KEGG ortholog K02097
Symbol: apcF

## Pathways
* Photosynthesis - antenna proteins (map00196)
* Metabolic pathways (map01100)

## Functional classification
* KEGG Orthology (KO) > Brite Hierarchies > Protein families: metabolism > Photosynthesis proteins
* Photosynthesis proteins > Antenna proteins > Phycobilisome - Cyanobacteria, Red alga [OT] > Allophycocyanin (AP)

## Genes in model organisms
* Synechocystis sp. PCC 6803: apcF
